Organism: Arabidopsis thaliana
EC: 5.3.1.16

Reactions catalysed
PhosphoribosylformiminoAICAR-phosphate => Phosphoribulosylformimino-AICAR-P

Enzyme or complex: 1-(5-phosphoribosyl)-5-[(5-phosphoribosylamino)methylideneamino] imidazole-4-carboxamide isomerase (1-(5-phosphoribosyl)-5-[(5-phosphoribosylamino)methylideneamino] imidazole-4-carboxamide isomerase, chloroplastic, HISN3, UniProt O82782)